A biosynthetic gene cluster
Organism: Micromonospora sp. CMS I2-32 (NCBI taxon 1308947)
Biosynthetic class: PKS
Locus: KC608848.1
Annotation: completeness unknown, quality questionable, entry retired (Retired in the 2.0 release for unknown reasons).

References: PMID 23677034

This cluster makes micromonolactam (MIBiG BGC0000095).

Compounds
- micromonolactam: C28H39NO5, 469.2828 Da; SMILES OC1C(O)C(C)/C=C/C=C/C=C/C(NC(C/C=C\C=C\C=C(C)\C=C\C=C\C(CC1O)O)C)=O